PLIN3: innate immunity interactions
Curated in InnateDB. Organism: Homo sapiens.

- APP interacts with PLIN3 (physical association). protein array, PMID 21832049
- PLIN3 interacts with CREB1 (physical association; PLIN3 dna). chromatin immunoprecipitation array, lymphocyte, chronic myeloid leukemia cell line, PMID 18160048
- PLIN3 interacts with LYL1 (physical association; PLIN3 dna). chromatin immunoprecipitation array, lymphocyte, chronic myeloid leukemia cell line, PMID 18160048